EC 1.1.1.13: L-arabinitol 2-dehydrogenase (BRENDA)
Reaction: L-arabinitol + NAD+ = L-ribulose + NADH + H+
Class: Oxidoreductases > Acting on the CH-OH group of donors > With NAD+ or NADP+ as acceptor
Synonyms: L-arabinitol (ribulose-forming) dehydrogenase, L-arabinitol dehydrogenase (ribulose-forming)
KEGG pathways: Pentose and glucuronate interconversions

Protein:
- Penicillium chrysogenum [Chiang 1961]

Natural substrates and products:
- enzyme of pentose metabolism; Penicillium chrysogenum [Chiang 1961]
- L-arabinitol + NAD+ <=> L-ribulose + NADH + H+; Penicillium chrysogenum [Chiang 1961]

Cofactors:
- NAD+; Penicillium chrysogenum [Chiang 1961]

Temperature optimum:
- 8.5 °C (reaction proceeds to completion in vitro); Penicillium chrysogenum [Chiang 1961]

References:
[Chiang 1961] Chiang, C.; Knight, S.G. L-Arabinose metabolism by cell-free extracts of Penicillium chrysogenum (1961), Biochim. Biophys. Acta, 46, 271-278.